A drug

Properties
- Formula: C32H35ClFN7O2
- Exact mass: 603.2525
- Mol weight: 604.12

Efficacy
- Antineoplastic

Diseases
- Non-small cell lung cancer (KRAS G12C mutated)

Targets
- KRAS* [HSA_VAR:3845v1]

Pathways of the targets
- Ras signaling pathway (hsa04014)
- PI3K-Akt signaling pathway (hsa04151)
- Pathways in cancer (hsa05200)

Networks
- Non-small cell lung cancer (nt06266)

Metabolism
- Enzyme: CYP3A4

Class
- Metabolizing enzyme substrate
- DG01633  CYP3A/CYP3A4 substrate
- DG02913  CYP3A4 substrate

Name of this drug: Adagrasib (USAN/INN)
KEGG drug D12301
Also called: Krazati (TN)

Classification
- Anatomical Therapeutic Chemical (ATC) classification > L ANTINEOPLASTIC AND IMMUNOMODULATING AGENTS > L01 ANTINEOPLASTIC AGENTS > L01X OTHER ANTINEOPLASTIC AGENTS > L01XX Other antineoplastic agents > L01XX77 Adagrasib
- USP drug classification > Antineoplastics > Molecular Target Inhibitors > KRAS Inhibitors > Adagrasib
- Drug groups > Metabolizing enzyme substrate > DG01633  CYP3A/CYP3A4 substrate > DG02913  CYP3A4 substrate
- Target-based classification of drugs > Not elsewhere classified > Environmental information processing > G protein > KRAS* [HSA_VAR:3845v1]
- New drug approvals in the USA [br08319.html] > New molecular entities and new therapeutic biological products
- New drug approvals in Europe [br08329.html] > European public assessment reports (EPAR) authorised medicine
- New drug approvals in the USA, Europe and Japan [br08328.html] > Approval dates by FDA, EMA and PMDA
- Drug metabolizing enzymes and transporters [br08309.html] > Drug metabolizing enzymes
- Pharmacogenomic biomarkers [br08341.html] > Somatic variations in targeted cancer therapies

Comment
- ATC code: L01XX77

Cross-references
- CAS: 2326521-71-3
- PubChem: 497620714
